MNXR191903: reaction in the MetaNetX namespace

Reaction: H(+) + NADPH + 24-methylcholesta-5,24-dien-3beta-ol = 24-epicampesterol + NADP(+)
Mass and charge balanced.
EC numbers: 1.3.1

The same reaction in each source database:
- MetaCyc RXN-8353: 24-epi-campesterol + NADP+ <= 24-methyldesmosterol + NADPH + H+
